Metabolism of nitric oxide: NOS3 activation and regulation

Organism: Homo sapiens
Source: Reactome R-HSA-202131; GO: nitric oxide metabolic process (GO:0046209)

Part of: Metabolism
Child pathways:
- NOSTRIN mediated eNOS trafficking
- NOSIP mediated eNOS trafficking
- eNOS activation

Nitric oxide (NO), a multifunctional second messenger, is implicated in physiological processes in mammals that range from immune response and potentiation of synaptic transmission to dilation of blood vessels and muscle relaxation. NO is a highly active molecule that diffuses across cell membranes and cannot be stored inside the producing cell. Its signaling capacity is controlled at the levels of biosynthesis and local availability. Its production by NO synthases is under complex and tight control, being regulated at transcriptional and translational levels, through co- and posttranslational modifications, and by subcellular localization. NO is synthesized from L-arginine by a family of nitric oxide synthases (NOS). Three NOS isoforms have been characterized: neuronal NOS (nNOS, NOS1) primarily found in neuronal tissue and skeletal muscle; inducible NOS (iNOS, NOS2) originally isolated from macrophages and later discovered in many other cell types; and endothelial NOS (eNOS, NOS3) present in vascular endothelial cells, cardiac myocytes, and in blood platelets. The enzymatic activity of all three isoforms is dependent on calmodulin, which binds to nNOS and eNOS at elevated intracellular calcium levels, while it is tightly associated with iNOS even at basal calcium levels. As a result, the enzymatic activity of nNOS and eNOS is modulated by changes in intracellular calcium levels, leading to transient NO production, while iNOS continuously releases NO independent of fluctuations in intracellular calcium levels and is mainly regulated at the gene expression level (Pacher et al. 2007).
The NOS enzymes share a common basic structural organization and requirement for substrate cofactors for enzymatic activity. A central calmodulin-binding motif separates an NH2-terminal oxygenase domain from a COOH-terminal reductase domain. Binding sites for cofactors NADPH, FAD, and FMN are located within the reductase domain, while binding sites for tetrahydrobiopterin (BH4) and heme are located within the oxygenase domain. Once calmodulin binds, it facilitates electron transfer from the cofactors in the reductase domain to heme enabling nitric oxide production. Both nNOS and eNOS contain an additional insert (40-50 amino acids) in the middle of the FMN-binding subdomain that serves as autoinhibitory loop, destabilizing calmodulin binding at low calcium levels and inhibiting electron transfer from FMN to the heme in the absence of calmodulin. iNOS does not contain this insert.
In this Reactome pathway module, details of eNOS activation and regulation are annotated. Originally identified as endothelium-derived relaxing factor, eNOS derived NO is a critical signaling molecule in vascular homeostasis. It regulates blood pressure and vascular tone, and is involved in vascular smooth muscle cell proliferation, platelet aggregation, and leukocyte adhesion. Loss of endothelium derived NO is a key feature of endothelial dysfunction, implicated in the pathogenesis of hypertension and atherosclerosis. The endothelial isoform eNOS is unique among the nitric oxide synthase (NOS) family in that it is co-translationally modified at its amino terminus by myristoylation and is further acylated by palmitoylation (two residues next to the myristoylation site). These modifications target eNOS to the plasma membrane caveolae and lipid rafts.
Factors that stimulate eNOS activation and nitric oxide (NO) production include fluid shear stress generated by blood flow, vascular endothelial growth factor (VEGF), bradykinin, estrogen, insulin, and angiopoietin. The activity of eNOS is further regulated by numerous post-translational modifications, including protein-protein interactions, phosphorylation, and subcellular localization.
Following activation, eNOS shuttles between caveolae and other subcellular compartments such as the noncaveolar plasma membrane portions, Golgi apparatus, and perinuclear structures. This subcellular distribution is variable depending upon cell type and mode of activation.
Subcellular localization of eNOS has a profound effect on its ability to produce NO as the availability of its substrates and cofactors will vary with location. eNOS is primarily particulate, and depending on the cell type, eNOS can be found in several membrane compartments: plasma membrane caveolae, lipid rafts, and intracellular membranes such as the Golgi complex.
Evidence (PubMed): 16722822, 17237348, 12842859

Members (sub-pathways included) (17): AKT1, CALM1, CAV1, CYB5B, CYGB, DDAH1, DNM2, HSP90AA1, LYPLA1, NMT1, NMT2, NOS3, NOSIP, NOSTRIN, SPR, WASL, ZDHHC21